Organism: Tapinella panuoides (Oyster rollrim mushroom) (Paxillus panuoides)

Member: Atromentin synthetase atrA, gene atrA, UniProt B7STY1, EC 6.4.1.10
  2 3-(4-hydroxyphenyl)pyruvate + 2 ATP => atromentin + 2 AMP + 2 diphosphate + H(+) [RHEA:63968] PMID:18805498
  Evidence for the pathway: experimental (PMID:18805498)
Member: L-tyrosine:2-oxoglutarate aminotransferase atrD, gene atrD, UniProt B7STY2, EC 2.6.1.5
  L-tyrosine + 2-oxoglutarate = 3-(4-hydroxyphenyl)pyruvate + L-glutamate [RHEA:15093] PMID:18805498
  Cofactors: pyridoxal 5'-phosphate
  Evidence for the pathway: experimental (PMID:18805498)

Pathway: Secondary metabolite biosynthesis in Tapinella panuoides (Oyster rollrim mushroom) (Paxillus panuoides).
